Olfr560 (MGI:MGI:3030394)
GO-CAM causal activity model. Organism: Mus musculus.

Annotated activities:
- Or51f23b acts causally upstream of or within G protein-coupled receptor signaling pathway [sequence alignment: PMID 14611657]
- Or51f23b acts causally upstream of or within sensory perception of smell [sequence alignment: PMID 14611657]
- Or51f23b has olfactory receptor activity [sequence alignment: PMID 14611657]
Other statements:
- Or51f23b (located in membrane) [sequence alignment: PMID 14611657]